Z-Phenylacetaldoxime degradation pathway (EAWAG Biocatalysis/Biodegradation Database)

Phenylacetaldoxime is an intermediate in the biosynthesis of benzylglucosinolate. It is a glucosinolate and this class of natural products are gaining increasing interest as cancer-preventing agents and crop protectants.
The first enzyme in its biodegradation pathway, phenylacetaldoxime dehydratase, is interesting not only because it can degrade phenylaldoxime to phenylactonitrile, but also because of its potential in organic synthesis since the chemical dehydration of aldoximes usually requires harsh reaction conditions (Kato et al., 1998). The degradation pathway of phenylacetonitrile shown here is similar to the Benzonitrile Pathway.
Organisms known to start this pathway: Bacillus sp. OxB-1.

Reactions in order from the starting compound:
1. phenylacetaldoxime dehydratase (EC 4.99.1.7): Z-Phenylacetaldoxime => Phenylacetonitrile + H2O; rule bt0062: Aldoxime to Nitrile; reference: Kato Y, Nakamura K, Sakiyama H, Mayhew SG, Asano Y. Biochemistry (2000) 39(4): 800-9.
2. nitrile hydratase (EC 4.2.1.84): Phenylacetonitrile + H2O => Phenylacetamide; reference: Kato Y, Ooi R, Asano Y. Arch Microbiol (1998) 170(2): 85-90.
3. nitrilase (EC 3.5.5.1): Phenylacetonitrile + 2H2O => Phenylacetate + NH4+; rule bt0030: Nitrile to Carboxylate; reference: Stevenson DE, Feng R, Dumas F, Groleau D, Mihoc A, Storer AC. Biotechnol Appl Biochem (1992) 15(3): 283-302.
4. amidase (EC 3.5.1.4): Phenylacetamide + H2O => Phenylacetate + NH4+; rule bt0027: primary Amide to Carboxylate; reference: Kato Y, Ooi R, Asano Y. Arch Microbiol (1998) 170(2): 85-90.

Text map:
                  Z-Phenylacetaldoxime
                Bacillus sp. strain OxB-1
                           |
                           |
                           | phenylacetaldoxime
                           | dehydratase
                           |
                           v
            +-----Phenylacetonitrile-----+
            |                            |
            |                            |
            |                            |
            |                            | nitrile hydratase
            |                            |
  nitrilase |                            |
            |                            v
            |                     Phenylacetamide
            |                            |
            |                            |
            |                            | amidase
            |                            |
            v                            |
      Phenylacetate <--------------------+
            |
            |
            |
            |
            v
          to the
  Phenylacetate Pathway